High agonist sensitivity (CHRNA2)2:(CHRNB2)3 nAChR activated by Acetylcholine. (Human)
GO-CAM causal activity model. Organism: Homo sapiens.
Gene products: CHRNA2, CHRNB4

Activities:
1. acetylcholine-gated monoatomic cation-selective channel activity, enabled by acetylcholine-gated channel complex (made of CHRNA2, CHRNB4) [direct assay: PMID 24467848]
   cation (located in extracellular region) => cation (located in cytoplasm) [PMID 24467848]
   occurs in: synapse [PMID 24467848]
   part of: acetylcholine receptor signaling pathway [PMID 24467848]
   small-molecule activator (+): acetylcholine